Pathway figure: Bright and the Dark Side of TGFB Signaling in Hepatocellular Carcinoma: Mechanisms, Dysregulation, and Therapeutic Implications
Paper: The Bright and the Dark Side of TGF-β Signaling in Hepatocellular Carcinoma: Mechanisms, Dysregulation, and Therapeutic Implications. Medine Zeynep Gungor, et al. Cancers (Basel). 2022 Feb;14(4):940. PMC8870127, F1
Possible Homo sapiens genes, matched automatically to the figure's text: SMAD2, SMAD3, SMAD6, SMAD7, SMAD4, TGFBR1

Caption: Canonical TGF-β Signaling. The TGF-β signaling pathway initiates with the binding of the TGF-β ligand to TGFβRII. Activated TGFβRII forms a complex with and phosphorylates TGFβRI. Upon phosphorylation by TGFβRI, R-Smads, Smad2, and Smad3, form a transcriptional complex with the co-Smad, Smad4. This complex then translocates into the nucleus, associates with DNA by cooperating with various cofactors, and regulates target gene expression. Smad6 and Smad7, the I-Smads, function as negative regulators of TGF-β/Smad signaling.
